# BICD1
Type: protein
Organism: Homo sapiens
Identifier: Q96G01
Protein name: Protein bicaudal D homolog 1

Curated causal relations that act on it:
GSK3B (Glycogen synthase kinase-3 beta) up-regulates the activity of BICD1 by phosphorylation at Thr597 (KEPSPTKtPTISPVI), Ser585 (SEPVAKEsTEASKEP).
  Evidence (PMID 17139249; Homo sapiens, HeLa cell): Therefore, at least Ser585 and Thr597 in BICD1 are important phosphorylation sites for BICD1 to exert its functions, and GSK-3β-dependent phosphorylation is required for the interaction of BICD1 with dynein.